Organism: Homo sapiens

Regulation collected from pathway and interaction resources:
- Signalling regulators without a cited paper, each activates [this gene product]: ARAF, CLK2, MAPK14, PTK2B [Wang]
- FOXP3 (Forkhead box protein P3) regulates transcription of [this gene product] [HTRIdb; PMID 20554955]
- Binding partners, no direction known: CD2BP2 [DOMINO, SPIKE; PMID 16000308]; GIGYF2 [DOMINO, HPRD, SPIKE; PMID 16120600]; OPTN [HINT, HuRI, IntAct; PMID 25910212, 33961781, 32296183]; TBC1D4 [HPRD, SPIKE; PMID 12421765, 17145710]

Intercellular roles and location: intracellular

Target: RBM12
Identifier: Q9NTZ6
Protein name: RNA-binding protein 12